Candidate Homo sapiens genes, from OCR of the figure and alias matching: HMGB1, TLR4, CXCL8, MMP9, MPO

Caption: The role of HMGB1 in the pathogenesis of PAH. PAH is a disease that is characterized by increased pulmonary arterial pressure, vasoconstriction, and thrombosis. Right ventricular heart failure results from an increase in peripheral vascular resistance, systolic and diastolic pressure, pulmonary arterial pressure, venous hypertrophy, and a thickening of arterial walls. Inflammation and vascular remodeling are major pathological changes in pulmonary hypertension. Patients with PAH have significantly elevated levels of airway HMGB1. These airway levels of HMGB1 can interact with RAGE to activate the p38/ERK/JNK pathway that signals via AP-1 to promote proliferation of smooth muscle cells and endothelial cells. This increased proliferation produces vascular remodeling, venous hypertrophy, and thickening of arterial walls. Vascular remodeling contributes to vasoconstriction, which can increase vascular pressure. HMGB1 also can bind to RAGE and TLR4 to induce excessive inflammation by activating NF-κB. The activation of NF-κB increases the transcription of TGF-β1 to elicit vascular remodeling. NF-κB also increases the synthesis of the proinflammatory mediators MCP-1, CXCL8, IL-6, and TNF-α. TNF-α can increase neutrophil infiltration and plays a role in vascular remodeling by eliciting ET-1 secretion. ET-1 stimulates vasoconstriction and further augments the pathology of pulmonary hypertension. Also, IL-6, MCP-1, and CXCL8 mediate neutrophil infiltration and recruitment of immune cells. This leads to increased levels of ROS, MMP9, MPO, proteases, HMGB1, and endothelial dysfunction, which can stimulate vascular remodeling, formation of vascular lesions, and a further increase in the levels of HMGB1. Vascular lesions and remodeling can cause cell injury and death, contributing to increased pulmonary arterial pressure and pulmonary hypertension. ET-1, endothelin-1; PAH, pulmonary arterial hypertension.
Paper: The Role of HMGB1, a Nuclear Damage-Associated Molecular Pattern Molecule, in the Pathogenesis of Lung Diseases. Mao Wang, et al. Antioxid Redox Signal. 2019 Nov 1;31(13):954-993. PMC6765066, FIG. 12.
Pathway figure: HMGB1, a Nuclear Damage-Associated Molecular Pattern Molecule, in the Pathogenesis of Lung Diseases
